SEED subsystem: D-Galacturonate Utilization

A scenario is the conversion of a defined substrate into a defined product. Each reaction list is pooled over the scenarios named above it and their alternative paths, so a single conversion may use only some of its reactions.

Scenarios: Galacturonate to Glyceraldehyde3P; Glucuronate to Glyceraldehyde3P
  Glucuronate <=> D-Fructuronate (EC 5.3.1.12)
  NAD + D-Mannonate <=> NADH + H+ + D-Fructuronate (EC 1.1.1.57)
  D-Altronate => H2O + 2-keto-3-deoxygluconate (EC 4.2.1.7)
  ATP + 2-keto-3-deoxygluconate <=> ADP + H+ + 2-Keto-3-deoxy-6-phosphogluconate (EC 2.7.1.178, 2.7.1.45)
  2-Keto-3-deoxy-6-phosphogluconate <=> Pyruvate + Glyceraldehyde3-phosphate (EC 4.1.2.-, 4.1.2.14)
  D-Galacturonate <=> D-Tagaturonate (EC 5.3.1.12)
  NAD + D-Altronate <=> NADH + H+ + D-Tagaturonate (EC 1.1.1.58)
  D-Mannonate => H2O + 2-keto-3-deoxygluconate (EC 4.2.1.8)